Organism: Corynebacterium glutamicum (strain R)

Sub-pathway: chorismate from D-erythrose 4-phosphate and phosphoenolpyruvate
Step 2 of 7: 3-dehydroquinate synthase, gene aroB (cgR_1670), UniProt A4QEJ6, EC 4.2.3.4
  7-phospho-2-dehydro-3-deoxy-D-arabino-heptonate = 3-dehydroquinate + phosphate [RHEA:21968]
  Cofactors: Co(2+), Zn(2+), NAD(+)
  Location: Cytoplasm
  Function: Catalyzes the conversion of 3-deoxy-D-arabino-heptulosonate 7-phosphate (DAHP) to dehydroquinate (DHQ).
  Evidence for the pathway: by sequence model
Step 3 of 7: 3-dehydroquinate dehydratase, gene aroQ (cgR_0494), UniProt A4QB64, EC 4.2.1.10
  3-dehydroquinate = 3-dehydroshikimate + H2O [RHEA:21096]
  Function: Catalyzes a trans-dehydration via an enolate intermediate.
  Evidence for the pathway: by sequence model
Step 4 of 7: Quinate/shikimate dehydrogenase (NAD(+)), gene aroE (cgR_0495), UniProt A4QB65, EC 1.1.1.-, 1.1.1.24
  L-quinate + NAD(+) = 3-dehydroquinate + NADH + H(+) [RHEA:22364]
  shikimate + NAD(+) = 3-dehydroshikimate + NADH + H(+) [RHEA:17741]
  Evidence for the pathway: curator inference (PMID:19376919)
Step 6 of 7: 3-phosphoshikimate 1-carboxyvinyltransferase, gene aroA (cgR_0873), UniProt A4QC99, EC 2.5.1.19
  3-phosphoshikimate + phosphoenolpyruvate => 5-O-(1-carboxyvinyl)-3-phosphoshikimate + phosphate [RHEA:21256]
  Location: Cytoplasm
  Evidence for the pathway: by sequence model
Step 7 of 7: Chorismate synthase, gene aroC (cgR_1672), UniProt A4QEJ8, EC 4.2.3.5
  5-O-(1-carboxyvinyl)-3-phosphoshikimate = chorismate + phosphate [RHEA:21020]
  Cofactors: FMNH2
  Function: Catalyzes the anti-1,4-elimination of the C-3 phosphate and the C-6 proR hydrogen from 5-enolpyruvylshikimate-3-phosphate (EPSP) to yield chorismate, which is the branch point compound that serves as the starting substrate for the three terminal pathways of aromatic amino acid biosynthesis. This reaction introduces a second double bond into the aromatic ring system.
  Evidence for the pathway: by sequence model

Pathway: chorismate biosynthesis (metabolic intermediate biosynthesis) in Corynebacterium glutamicum (strain R).
